Pathway figure: Apigenin Inhibits the Histamine-Induced Proliferation of Ovarian Cancer Cells by Downregulating ERA/ERB Expression
Paper: Apigenin Inhibits the Histamine-Induced Proliferation of Ovarian Cancer Cells by Downregulating ERα/ERβ Expression. Manman Liu, et al. Front Oncol. 2021;11:682917. PMC8456091, F6

Caption: The mechanism of apigenin for inhibiting the proliferation of ovarian cancer cells. After histamine binds to its receptors, it up-regulates the expression of ERα and down-regulates the expression ERβ (blue line). ERs binds to the estrogen response element (ERE) sequence of the target gene promoter after dimerization (), activating the transcription of downstream target gene (, ), such as cell cycle regulators (CCND1, c-Myc) and apoptosis-related proteins (BCL2, BCLXL), etc., which works on promoting cell proliferation and tumor development. Apigenin suppresses PI3K/AKT/mTOR signaling pathway by regulating the expression level of ERα/ERβ (red line), thereby attenuates the development of ovarian cancer induced by histamine.
